EC 3.4.21.26: prolyl oligopeptidase (BRENDA) (part 1 of 10)

Walter, R. Partial purification and characterization of post-proline cleaving enzyme: enzymatic inactivation of neurohypophyseal hormones by kidney preparations of various species (1976), Biochim. Biophys. Acta, 422, 138-158.
Organisms: Ovis aries
Substrates and products: cleavage of Pro-X bond; oxytocin + H2O -> CYIQNCP + L-Leu-Gly; vasopressin + H2O -> inactivated vasopressin + dipeptide
Inhibitors (-): 1,10-phenanthroline; 4-Chloromercuriphenylsulfonate; Ca2+; Co2+; L-1-tosylamido-2-phenylethylchloromethyl ketone; Zn2+
Specific activity: 5.4 µmol/min/mg
Source tissue: kidney
Subunits: dimer (2 * 67000, SDS-PAGE)
Molecular weight: 67000 Da (2 * 67000, SDS-PAGE); 115000 Da (gel filtration)
pH optimum: 7.5-8
Storage: -20°C or -70°C, 1 mM EDTA, dithiothreitol, pH 7.0, several months
Purification: partial

Koida, M.; Walter, R. Post-proline cleaving enzyme. Purification of this endopeptidase by affinity chromatography (1976), J. Biol. Chem., 251, 7593-7599.
Organisms: Ovis aries
Substrates and products: angiotensin II + H2O -> ?; bradykinin + H2O -> ?; insulin + H2O -> ?; Nalpha-benzyloxycarbonyl-Gly-Pro-Leu-Gly + H2O -> ?; neurotensin + H2O -> ?
KM: 0.06 mM for N-benzyloxycarbonyl-Gly-Pro-Leu-Gly
Specific activity: 45 µmol/min/mg
Source tissue: kidney
Stability: lyophilized, 22°C, 10% loss of activity after 1 day, 50% loss of activity after 1 week

Yoshimoto, T.; Walter, R.; Tsuru, D. Proline-specific endopeptidase from Flavobacterium. Purification and properties (1980), J. Biol. Chem., 255, 4786-4792.
Organisms: Elizabethkingia meningoseptica
Substrates and products: cleavage of Pro-X bond; and more slowly Ala-X bond; not: (7-D-Pro)oxytocin and high molecular weight proteins even after denaturation; N-benzyloxycarbonyl-Ala-Ala-p-nitrophenyl ester + H2O -> ?; N-benzyloxycarbonyl-Gly-Pro-p-nitrophenyl ester + H2O -> ?
Inhibitors (-): Chloromethylketone derivatives; diisopropylfluorophosphate
KM: 0.125 mM for N-benzyloxycarbonyl-Gly-Pro-p-nitrophenyl ester; 0.16 mM for N-benzyloxycarbonyl-Ala-Ala-p-nitrophenyl ester
Subunits: ? * 76000, SDS-PAGE
Molecular weight: 72000-74000 Da (gel filtration); 76000 Da (? * 76000, SDS-PAGE)
pH optimum: 7
Temperature optimum: 40 °C
pH stability: 5-9 (2 h)
Thermal stability: 42 °C (15 min, 50% loss of activity)

Yoshimoto, T.; Simmons, W.H.; Kita, T.; Tsuru, D. Post-proline cleaving enzyme from lamb brain (1981), J. Biochem., 90, 325-334.
Organisms: Ovis aries
Substrates and products: benzyloxycarbonyl-glycyl-proline-p-nitroanilide + H2O -> ?; N-benzyloxycarbonyl-Gly-Pro-Ala + H2O -> ?; Nalpha-benzyloxycarbonyl-Gly-Pro-Leu-Gly + H2O -> ?
Inhibitors (-): 4-Chloromercuriphenylsulfonate (weak); Chloromethylketone derivatives; Cu2+; diisopropylfluorophosphate; Hg2+; iodoacetate (weak); p-chloromercuribenzoate; Pancreatic basic trypsin inhibitor
KM: 0.48 mM for N-benzyloxycarbonyl-Gly-Pro-Ala
kcat: 6.1 s-1 for N-benzyloxycarbonyl-Gly-Pro-Ala; 32.3 s-1 for N-benzyloxycarbonyl-Gly-Pro-Leu-Gly
Source tissue: brain
Subunits: ? * 77000, SDS-PAGE
Molecular weight: 72000-74000 Da (gel filtration); 77000 Da (? * 77000, SDS-PAGE)
pH optimum: 7; 7.2-7.5 (benzyloxycarbonylglycyl-proline-p-nitroanilide); 7.8-8 (benzyloxycarbonylglycycl-prolyl-leucyl-glycinamide, benzyloxycarbonyl-glycyl-proline beta-naphthylamide)
Temperature optimum: 45 °C
pH stability: 5.5-9 (30°C, 1 h)
Thermal stability: 20-25 °C (12 h, 50% loss of activity)
Storage: 4°C, 50% loss of activity after 1 week

Hauzer, K.; Servitova, L.; Barth, T.; Jost, K. Post-proline endopeptidase. Partial purification and characterization of the enzyme from pig kidneys (1982), Collect. Czech. Chem. Commun., 47, 1139-1148.
Organisms: Sus scrofa
Inhibitors (-): diisopropylfluorophosphate
pH range: 3-9
Oxidation stability: oxidation: lowers activity
Purification: partial

Green, G.D.J.; Shaw, E. A prolyl endopeptidase from murine macrophages, its assay and specific inactivation (1983), Arch. Biochem. Biophys., 225, 331-337.
Organisms: Mus musculus
Inhibitors (-): Benzyloxycarbonyl-Ala-Ala-Pro diazomethyl ketone
Localisation: soluble
Source tissue: macrophage
Molecular weight: 72000-74000 Da (gel filtration)

Lin,L.N.; Brandts, J.F. Evidence showing that a proline-specific endopeptidase has an absolute requirement for a trans peptide bond immediately preceding the active bond (1983), Biochemistry, 22, 4480-4485.
Organisms: Elizabethkingia meningoseptica
Substrates and products: requirement for a trans peptide bond immediately preceding the active bond

Yoshimoto, T.; Nishimura, T.; Kita, T.; Tsuru, D. Post-proline cleaving enzyme (prolyl endopeptidase) from bovine brain (1983), J. Biochem., 94, 1179-1190.
Organisms: Bos taurus
Substrates and products: benzyloxycarbonyl-Gly-Pro-2-beta-naphthylamide + H2O -> ?; thyrotropin-releasing hormone + H2O -> ?
Inhibitors (-): 4-Chloromercuriphenylsulfonate (not); Chloromethylketone derivatives; diisopropylfluorophosphate; p-chloromercuribenzoate
Source tissue: brain
Subunits: ? * 76000, SDS-PAGE
Molecular weight: 75000 Da (gel filtration); 76000 Da (ultracentrifugal analysis)
pH optimum: 7.2 (thyrotropin releasing hormone); 7.5 (N-carbobenzoxy-Gly-Pro-2-beta-naphthylamide)
Temperature optimum: 40 °C
pH stability: 5-9 (30°C, 30 min)
Thermal stability: 40 °C (pH 7.0, 15 min, 50% loss of activity)

Yokosawa, H.; Miyata, M.; Sawada, H.; Ishii, S. Isolation and characterization of a post-proline cleaving enzyme and its inhibitor from sperm of the ascidian, Halocynthia roretzi (1983), J. Biochem., 94, 1067-1076.
Organisms: Halocynthia roretzi
Metals and ions: Ca2+ (activates)
Inhibitors (-): 4-Chloromercuriphenylsulfonate; Chloromethylketone derivatives; Cu2+; Hg2+; iodoacetamide; endogenous inhibitor; N-Alpha-benzyloxycarbonyl-Ala-Pro; N-ethylmaleimide; p-chloromercuribenzoate
Source tissue: semen
Molecular weight: 66000 Da (gel filtration)
pH optimum: 7
pH stability: 6.8

Mizutani, S.; Sumi, S.; Suzuki, O.; Narita, O.; Tomoda, Y. Post-proline endopeptidase in human placenta (1984), Biochim. Biophys. Acta, 786, 113-117.
Organisms: Homo sapiens
Substrates and products: N-succinyl-Gly-Pro-7-amido-4-methylcoumarin + H2O -> N-succinyl-Gly-Pro + 7-amino-4-methylcoumarin; succinyl-Gly-Pro-4-methylcoumarin 7-amide + H2O -> ?
Inhibitors (-): 5,5'-dithiobis(2-nitrobenzoic acid); Al3+; Ca2+; Cu2+; diisopropylfluorophosphate; heavy metal ions; Hg2+; N-ethylmaleimide; Ni2+; p-chloromercuribenzoate; p-hydroxymercuribenzoate; Zn2+
KM: 1 mM for N-succinyl-Gly-Pro-7-amido-4-methylcoumarin
Source tissue: placenta
Subunits: dimer (2 * 67000, SDS-PAGE)
Molecular weight: 67000 Da (2 * 67000, SDS-PAGE); 140000 Da (gel filtration)
pH optimum: 6.7

Yokosawa, H.; Nishikata, M.; Ishii, S. N-Benzyloxycarbonyl-valyl-prolinal, a potent inhibitor of post-proline cleaving enzyme (1984), J. Biochem., 95, 1819-1821.
Organisms: Halocynthia roretzi
Inhibitors (-): N-Benzyloxycarbonyl-valyl-prolinal
Source tissue: ascidian

Hauzer, K.; Barth, T.; Servitova, L.; Jost, K. Post-proline endopeptidase. Further characterization of the enzyme from pig kidneys (1984), Collect. Czech. Chem. Commun., 49, 1846-1853.
Organisms: Sus scrofa
Source tissue: kidney

Daly, D.J.; Maskrey, P.; Mantle, D.; Pennington, R.J.T. Proline endopeptidase in human muscle (1985), Biochem. Soc. Trans., 13, 1161-1163.
Organisms: Homo sapiens
Protein: 2 isoenzymes
Substrates and products: succinyl-Gly-Pro-4-methylcoumarin 7-amide + H2O -> ?
Inhibitors (-): 4-hydroxymercuriphenylsulfonate; bacitracin
Source tissue: muscle
Molecular weight: 69000 Da (gel filtration)
pH optimum: 5.7-6.3 (succinyl-Gly-Pro-7-amido-4-methylcoumarin); 7.3 (benzyloxycarbonyl-Gly-Pro-7-amido-4-methylcoumarin)

Bocskei, Z.; Fuxreiter, M.; Naray-Szabo, G.; Szabo, E.; Polar, L. Crystallization and preliminary X-ray analysis of porcine muscle prolyl oligopeptidase (1998), Acta Crystallogr. Sect. D, 54, 1414-1415.
Organisms: Sus scrofa
Source tissue: muscle

Knisatschek, H.; Bauer, K. Specific inhibition of post proline cleaving enzyme by benzyloxycarbonyl-Gly-Pro-diazomethyl ketone (1986), Biochem. Biophys. Res. Commun., 134, 888-894.
Organisms: Bos taurus
Source tissue: brain

Nomura, K. Specificity of prolyl endopeptidase (1986), FEBS Lett., 209, 235-237.
Organisms: Elizabethkingia meningoseptica
Substrates and products: Nalpha-benzyl-Gly-Pro-Leu-Gly + H2O -> ?; Nalpha-benzyloxycarbonyl-Gly-Pro-Leu-Gly + H2O -> ?
KM: 0.54 mM for Nalpha-benzyloxycarbonyl-Gly-Pro-Leu-Gly
kcat: 17.6 s-1 for Nalpha-benzyloxycarbonyl-Gly-Pro-Leu-Gly; 29.2 s-1 for Nalpha-benzyl-Gly-Pro-Leu-Gly

Hauzer, K.; Barth, T.; Jost, K.; Barthova, J.; Hauzerova, L. Endoprolylpeptidase (EC 3.4.21.26), improvement of the isolation method (1987), Collect. Czech. Chem. Commun., 52, 522-524.
Organisms: Sus scrofa
Stability: autolysis, sodium sulfite protects
Oxidation stability: sodium sulfite protects against oxidation

Momand, J.; Clarke, S. Rapid degradation of D- and L-succinimide-containing peptides by a post-proline endopeptidase from human erythrocytes (1987), Biochemistry, 26, 7798-7805.
Organisms: Homo sapiens
Natural substrates and products: Peptides + H2O -> ? (metabolism of peptides containing altered aspartyl residues)
Substrates and products: succinyl and isoaspartyl containing
Inhibitors (-): diisopropylfluorophosphate
Source tissue: erythrocyte
Molecular weight: 80000 Da (gel filtration)

Yoshimoto, T.; Abdus Sattar, A.K.M.; Hirose, W.; Tsuru, D. Studies on prolyl endopeptidase from carrot (Daucus carota): purification and enzymatic properties (1987), Biochim. Biophys. Acta, 916, 29-37.
Organisms: Daucus carota
Inhibitors (-): diisopropylfluorophosphate; p-chloromercuribenzoate
Molecular weight: 75000 Da (gel filtration)
pH optimum: 7.3
Temperature optimum: 37 °C
pH stability: 6-8.5 (37°C, 30 min)
Thermal stability: 43 °C (pH 7.0, 30 min, 50% loss of activity)

Tsuru, D.; Yoshimoto, T.; Koriyama, N.; Furukawa, S. Thiazolidine derivatives as potent inhibitors specific for prolyl endopeptidase (1988), J. Biochem., 104, 580-586.
Organisms: Bos taurus
Substrates and products: angiotensin I + H2O -> ?; thyrotropin-releasing hormone + H2O -> ?
Inhibitors (-): different N-blocked L-proline-containing compounds and derivatives
kcat: 0.85 s-1 for angiotensin I; 14.4 s-1 for thyrotropin-releasing hormone

Ohtsuki, S.; Homma, K.I.; Kurata, S.; Natori, S. Molecular cloning of cDNA for Sarcophaga prolyl endopeptidase and characterization of the recombinant enzyme produced by an E. coli expression system (1997), Insect Biochem. Mol. Biol., 27, 337-343.
Organisms: Sarcophaga peregrina
Protein: flesh fly
Substrates and products: succinyl-Gly-Pro-4-methylcoumarin 7-amide + H2O -> ?; succinyl-Gly-Pro-Leu-Gly-Pro-methylcoumaryl-7-amide + H2O -> ?
Inhibitors (-): diisopropylfluorophosphate; N-benzyloxycarbonyl-thioprolyl-thioprolinaldimethylacetal; p-chloromercuribenzoate
Cloning: expression in Escherichia coli

Yokosawa, H.; Nishikata, M.; Ishii, S. Involvement of prolyl endopeptidase in ascidian fertilization (1989), Experientia, 45, 381-383.
Organisms: Halocynthia roretzi
Natural substrates and products: Peptides + H2O -> ? (involved in process of fertilization, between chorion elevation and cell cleavage)
Source tissue: germ

Moriyama, A.; Nakanishi, M.; Takenaka, O.; Sasaki, M. Porcine muscle prolyl endopeptidase: limited proteolysis of tryptic peptides from hemoglobin beta-chains at prolyl and alanyl bonds (1988), Biochim. Biophys. Acta, 956, 151-155.
Organisms: Sus scrofa
Substrates and products: hemoglobin beta-chain + H2O -> ?
Source tissue: muscle

Kuwabara, T. Characterization of a prolyl endopeptidase from spinach thylakoids (1992), FEBS Lett., 300, 127-130.
Organisms: Spinacia oleracea
Substrates and products: 18 kD protein of photosystem II + H2O -> ?
Inhibitors (-): Cu2+; not diisopropyl fluorophosphate, p-chloromercuriphenylsulfonic acid; Zn2+
Localisation: membrane; thylakoid (photosystem II)
Molecular weight: 34000-45000 Da (gel filtration)

Harwood, V.J.; Denson, J.D.; Robinson-Bidle, K.A.; Schreier, H.J. Overexpression and characterization of a prolyl endopeptidase from the hyperthermophilic archaeon Pyrococcus furiosus (1997), J. Bacteriol., 179, 3613-3618.
Organisms: Pyrococcus furiosus
Substrates and products: azocasein + H2O -> ?; benzyloxycarbonyl-glycyl-proline-p-nitroanilide + H2O -> ?
Inhibitors (-): Diprotin A; phenylmethylsulfonyl fluoride
Subunits: monomer (1 * 70000, SDS-PAGE)
Molecular weight: 59000 Da (gel filtration); 70000 Da (1 * 70000, SDS-PAGE)
Temperature optimum: 85-90 °C
Cloning: overexpression in Escherichia coli

Goossens, F.; De Meester, I.; Vanhoof, G.; Hendriks, D.; Vriend, G.; Scharpe, S. The purification, characterization and analysis of primary and secondary-structure of prolyl oligopeptidase from human lymphocytes. Evidence that the enzyme belongs to the alpha/beta hydrolase fold family (1995), Eur. J. Biochem., 233, 432-441.
Organisms: Homo sapiens
Substrates and products: benzyloxycarbonyl-Gly-Pro-4-methylcoumarin 7-amide + H2O -> ?; bradykinin + H2O -> ?
Inhibitors (-): alpha1-casein; diisopropylfluorophosphate; orinithine decarboxylase; p-chloromercuribenzoate; phenylmethylsulfonyl fluoride
Source tissue: lymphocyte
Subunits: monomer (1 * 76000, SDS-PAGE)
Molecular weight: 76000 Da (gel filtration)

Quemeneur, E.; Moutiez, M.; Charbonnier, J.B.; Menez, A. Engineering cyclophilin into a proline-specific endopeptidase [published erratum appears in Nature 1998 Jul 16;394(6690):302 (1998), Nature, 391, 301-303.
Organisms: Escherichia coli
Substrates and products: furylacryloyl-Ala-Pro + H2O -> ?
KM: 0.6-2.4 mM for furylacryloyl-Ala-Pro
Variants: using structures of the cyclophilin-peptide complex for engineering a proline-specific endopeptidase activity
Names used: cyproase I (engineered proline-specific endopeptidase)

Chevallier, S.; Goeltz, P.; Thibault, P.; Banville, D.; Gagnon, J. Characterization of a prolyl endopeptidase from Flavobacterium meningosepticum. Complete sequence and localization of the active-site serine (1992), J. Biol. Chem., 267, 8192-8199.
Organisms: Elizabethkingia meningoseptica
Substrates and products: benzyloxycarbonyl-glycyl-proline-p-nitroanilide + H2O -> ?; EYYDPNYLRT + H2O -> EYDP + NYLRT
Inhibitors (-): diisopropylfluorophosphate
Specific activity: 65 µmol/min/mg
Subunits: monomer (1 * 72000, SDS-PAGE)
Molecular weight: 72000 Da (1 * 72000, SDS-PAGE); 76780 Da (ionspray mass spectrometry)
Cloning: expression in Escherichia coli
Purification: wild-type and recombinant enzyme

Oyama, H.; Aoki, H.; Amano, M.; Mizuki, E.; Yoshimoto, T.; Tsuru, D.; Murao, S. Purification and characterization of a prolyl endopeptidase from Pseudomonas sp. KU-22 (1997), J. Ferment. Bioeng., 84, 538-542.
Organisms: Pseudomonas sp., Pseudomonas sp. KU-22
Protein: KU-22 [Pseudomonas sp., Pseudomonas sp. KU-22]
Substrates and products: benzyloxycarbonyl-L-Ala-L-Ala-L-Pro p-nitroanilide + H2O -> ? [Pseudomonas sp., Pseudomonas sp. KU-22]
Inhibitors (-): benzyloxycarbonyl-Pro-prolinal [Pseudomonas sp.]; benzyloxycarbonyl-thioPro-thiazolidine [Pseudomonas sp.]; benzyloxycarbonyl-thioPro-thioprolinal [Pseudomonas sp.]; diisopropylfluorophosphate [Pseudomonas sp.]
Specific activity: 45.6 µmol/min/mg [Pseudomonas sp.]
Molecular weight: 76000 Da (gel filtration) [Pseudomonas sp.]
pH optimum: 8 [Pseudomonas sp.]
pH range: 8-11 [Pseudomonas sp.]
Temperature optimum: 45 °C [Pseudomonas sp.]

Sharma, K.K.; Ortwerth, B.J. Purification and characterization of prolyl oligopeptidase from bovine lens (1994), Exp. Eye Res., 59, 107-116.
Organisms: Bos taurus
Substrates and products: DRVYIHPF + H2O -> DRVYIHP + L-Phe; FVNEHLCGSHLVQALTLVCGQRGFFYTPLA + H2O -> FVNEHLCGSHLVQALTLVCGQRGFFYTP + LA; ISRPPGFSPFR + H2O -> ISRPP + GFSPFR; Me-O-succinyl-Ala-Ala-Val p-nitroanilide + H2O -> Me-O-succinyl-Ala-Ala + Val p-nitroanilide; succinyl-Gly-Pro-4-methylcoumarin 7-amide + H2O -> ?; tert-butyloxycarbonyl-Ala-Ala p-nitroanilide + H2O -> ?; tert-butyloxycarbonyl-Ala-Ala-Pro-Ala p-nitroanilide + H2O -> tert-butyloxycarbonyl-Ala-Ala-Pro + Ala + p-nitoaniline; VHLTPVGL + H2O -> VHLTP + VGL
Inhibitors (-): diisopropylfluorophosphate; Elastatinal (partially); N-ethylmaleimide
Specific activity: 2.87 µmol/min/mg
Source tissue: lens
Subunits: monomer (1 * 72000, SDS-PAGE)
Molecular weight: 72000 Da (1 * 72000, SDS-PAGE); 72000-74000 Da (gel filtration)
pH optimum: 7.5

Strohmeier, U.; Gerdes, C.; Lockau, W. Proteolysis in heterocyst-forming cyanobacteria: Characterization of a further enzyme with trypsin-like specificity, and of prolyl endopeptidase from Anabaena variabilis (1994), Z. Naturforsch. C, 49, 70-78.
Organisms: Trichormus variabilis, Trichormus variabilis ATC29413
Protein: ATC29413 [Trichormus variabilis, Trichormus variabilis ATC29413]
Substrates and products: benzyloxycarbonyl-glycyl-proline-p-nitroanilide + H2O -> ? [Trichormus variabilis, Trichormus variabilis ATC29413]
Localisation: periplasm [Trichormus variabilis]
Subunits: monomer (1 * 70000, SDS-PAGE) [Trichormus variabilis]
Molecular weight: 67000 Da (non-denaturing PAGE) [Trichormus variabilis]; 70000 Da (1 * 70000, SDS-PAGE) [Trichormus variabilis]

Nozaki, Y.; Sato, N.; Iida, T.; Hara, K.; Fukuyama, K.; Epstein, W.L. Prolyl endopeptidase purified from granulomatous inflammation in mice (1992), J. Cell. Biochem., 49, 296-303.
Organisms: Mus musculus
Substrates and products: angiotensin I + H2O -> ?; angiotensin II + H2O -> ?; benzyloxycarbonyl-Ala-Pro-2-naphthylamide + H2O -> ?; benzyloxycarbonyl-Gly-Pro-2-beta-naphthylamide + H2O -> ?; benzyloxycarbonyl-Gly-Pro-4-methylcoumarin 7-amide + H2O -> ?
Inhibitors (-): benzyloxycarbonyl-Pro-prolinal; Cu2+; diisopropylfluorophosphate; Hg2+; N-ethylmaleimide; p-chloromercuribenzoate; Zn2+
KM: 0.015 mM for benzyloxycarbonyl-Gly-Pro-4-methylcoumarin 7-amide; 0.016 mM for angiotensin I; 0.018 mM for benzyloxycarbonyl-Ala-Pro-2-naphthylamide; 0.029 mM for N-carbobenzoxy-Gly-Pro 2-naphthylamide; 0.036 mM for angiotensin II
Specific activity: 5.53 µmol/min/mg
Source tissue: liver (granulomatous inflammation)
Subunits: monomer (1 * 78000, SDS-PAGE)
Molecular weight: 78000 Da (1 * 78000, SDS-PAGE); 79000 Da (gel filtration)
pH optimum: 7
pH range: 5.5-7.5
Temperature optimum: 41 °C

Shirasawa, Y.; Osawa, T.; Hirashima, A. Molecular cloning and characterization of prolyl endopeptidase from human T cells (1994), J. Biochem., 115, 724-729.
Organisms: Homo sapiens
Substrates and products: succinyl-Gly-Pro-Leu-Gly-Pro-4-methylcoumaryl-7-amide -> ?
Inhibitors (-): benzyloxycarbonyl-Pro-prolinal
Source tissue: T-lymphocyte
Molecular weight: 80750 Da (calculated)
Cloning: expression in Escherichia coli

Kanatani, A.; Yoshimoto, T.; Kitazono, A.; Kokubo, T.; Tsuru, D. Prolyl endopeptidase from Aeromonas hydrophila: cloning, sequencing, and expression of the enzyme gene, and characterization of the expressed enzyme (1993), J. Biochem., 113, 790-796.
Organisms: Aeromonas hydrophila
Substrates and products: benzyloxycarbonyl-Gly-Pro-2-beta-naphthylamide + H2O -> ?
Inhibitors (-): diisopropylfluorophosphate
Molecular weight: 76000 Da (gel filtration)
pH optimum: 8
Temperature optimum: 30 °C
Cloning: expression in Escherichia coli

Sattar, A.K.M.A.; Yamamoto N.; Yoshimoto, T.; Tsuru, D. Purification and characterization of an extracellular prolyl endopeptidase from Agaricus bisporus (1990), J. Biochem., 107, 256-261.
Organisms: Agaricus bisporus
Substrates and products: benzyloxycarbonyl-Gly-Pro-2-beta-naphthylamide + H2O -> ?
Inhibitors (-): benzyloxycarbonyl-Pro-prolinal; diisopropylfluorophosphate; p-chloromercuribenzoate; phenylmethylsulfonyl fluoride
Subunits: monomer (1 * 78000, SDS-PAGE)
Molecular weight: 78000 Da (gel filtration)
pH optimum: 7.5
pH range: 5-9
Temperature optimum: 37 °C

Kabashima, T.; Fujii, M.; Meng, Y.; Ito, K.; Yoshimoto, T. Prolyl endopeptidase from Sphingomonas capsulata: isolation and characterization of the enzyme and nucleotide sequence of the gene (1998), Arch. Biochem. Biophys., 358, 141-148.
Organisms: Novosphingobium capsulatum
Protein: Q9ZNM8
Substrates and products: benzyloxycarbonyl-glycyl-proline-p-nitroanilide + H2O -> ?
Metals and ions: NaCl (activates)
Inhibitors (-): diisopropylfluorophosphate
Subunits: monomer (1 * 75000, SDS-PAGE)
Molecular weight: 75000 Da (1 * 75000, SDS-PAGE); 78430 Da (calculated)
pH optimum: 8.5
Temperature optimum: 43 °C
Cloning: expression in Escherichia coli

Schoenlein, C.; Heins, J.; Barth, A. Purification and characterization of prolyl endopeptidase from pig brain (1990), Biol. Chem., 371, 1159-1164.
Organisms: Sus scrofa
Inhibitors (-): 4-Chloromercuriphenylsulfonate; Cu2+; diethyldicarbonate; diisopropylfluorophosphate; Hg2+; Zn2+
Specific activity: 24.7 µmol/min/mg
Source tissue: brain

Chen, Y.S.; Christensen, J.E.; Broadbent, J.R.; Steele, J.L. Identification and characterization of Lactobacillus helveticus PepO2, an endopeptidase with post-proline specificity (2003), Appl. Environ. Microbiol., 69, 1276-1282.
Organisms: Lactobacillus helveticus, Lactobacillus helveticus CNRZ32
Protein: pepO2 (Q8VTS9) (CNRZ32) [Lactobacillus helveticus, Lactobacillus helveticus CNRZ32]
Natural substrates and products: the specificity for post-proline bonds suggests that the enzyme may play a central role in the hydrolysis of casein-derived bitter peptides, such as beta-casein(f193-209) [Lactobacillus helveticus, Lactobacillus helveticus CNRZ32]
Substrates and products: Arg-Pro-Lys-His-Pro-Ile-Lys-His-Gln + H2O -> Arg-Pro-Lys-His-Pro + Ile-Lys-His-Gln (i.e. alphaS1-casein(1-9), cleavage at Pro5-Ile6) [Lactobacillus helveticus, Lactobacillus helveticus CNRZ32]; Tyr-Gln-Glu-Pro-Val-Leu-Gly-Pro-Val-Arg-Gly-Pro-Phe-Pro-Ile-Ile-Val-p-nitroanilide + H2O -> ? (i.e. N-acetyl-beta-casein-(f203-209)-p-nitroanilide, cleavage at: Pro196-Val197, Pro200-Val201 and Pro206-Ile207) [Lactobacillus helveticus, Lactobacillus helveticus CNRZ32]
Metals and ions: Zinc (the enzyme contains the zinc-dependent metalloprotease motif HEXXH) [Lactobacillus helveticus]
Names used: PepO2 [Lactobacillus helveticus]; post-proline endopeptidase [Lactobacillus helveticus]

Kim, J.H.; Kim, S.I.; Song, K.S. Prolyl endopeptidase inhibitors from green tea (2001), Arch. Pharm. Res., 24, 292-296.
Organisms: Elizabethkingia meningoseptica
Substrates and products: benzyloxycarbonyl-Gly-Pro-p-nitroanilide + H2O -> benzyloxycarbonyl-Gly-Pro + p-nitroaniline
Inhibitors (-): (+)-gallocatechin (IC50: 0.000109 mM, expected to be useful for preventing and curing of Alzheimers disease); (-)-epicatechin gallate (IC50: 10.2 mM, expected to be useful for preventing and curing of Alzheimers disease); (-)-epigallocatechin gallate (IC50: 0.000142 mM, expected to be useful for preventing and curing of Alzheimers disease)
IC50: 0.000109 mM for (+)-gallocatechin (IC50: 0.000109 mM, expected to be useful for preventing and curing of Alzheimers disease); 0.000142 mM for (-)-epigallocatechin gallate (IC50: 0.000142 mM, expected to be useful for preventing and curing of Alzheimers disease); 10.2 mM for (-)-epicatechin gallate (IC50: 10.2 mM, expected to be useful for preventing and curing of Alzheimers disease)
Application: medicine (the inhibitors (-)-epigallocatechin gallate, (-)-epicatechin gallate and (+)-gallocatechin are expected to be useful for preventing and curing of Alzheimers disease)

Kobayashi, W.; Miyase, T.; Sano, M.; Umehara, K.; Warashina, T.; Noguchi, H. Prolyl endopeptidase inhibitors from the roots of Lindera strychnifolia F. Vill (2002), Biol. Pharm. Bull., 25, 1049-1052.
Organisms: Elizabethkingia meningoseptica, Rattus norvegicus
Inhibitors (-): aesculitannin B (noncompetitive) [Elizabethkingia meningoseptica, Rattus norvegicus]; epicatechin (noncompetitive) [Elizabethkingia meningoseptica, Rattus norvegicus]; isolinderalactone (competitive) [Elizabethkingia meningoseptica, Rattus norvegicus]; linderalactone (competitive) [Elizabethkingia meningoseptica, Rattus norvegicus]; linderene (competitive) [Elizabethkingia meningoseptica, Rattus norvegicus]; linderene acetate (competitive) [Elizabethkingia meningoseptica, Rattus norvegicus]
Source tissue: brain [Rattus norvegicus]
Names used: PEP [Rattus norvegicus, Elizabethkingia meningoseptica]; prolyl endopeptidase [Rattus norvegicus, Elizabethkingia meningoseptica]

Wallen, E.A.; Christiaans, J.A.; Saario, S.M.; Forsberg, M.M.; Venalainen, J.I.; Paso, H.M.; Mannisto, P.T.; Gynther, J. 4-Phenylbutanoyl-2(S)-acylpyrrolidines and 4-phenylbutanoyl-L-prolyl-2(S)-acylpyrrolidines as prolyl oligopeptidase inhibitors (2002), Bioorg. Med. Chem., 10, 2199-2206.
Organisms: Sus scrofa
Substrates and products: succinyl-Gly-Pro-4-methylcoumaryl-7-amide + H2O -> succinyl-Gly-Pro + 7-amino-4-methylcoumarin
Inhibitors (-): 4-phenylbutanoyl-2(S)-(2-oxocyclopentanecarbonyl)-pyrrolidine (IC50: 260 nM); 4-phenylbutanoyl-2(S)-(3-phenylpropionyl)pyrrolidine (IC50: 0.024 mM); 4-phenylbutanoyl-2(S)-(cyclohexanecarbonyl)pyrrolidine (IC50: 1100 nM); 4-phenylbutanoyl-2(S)-(cyclopentanecarbonyl)pyrrolidine (IC50: 30 nM); 4-phenylbutanoyl-2(S)-(phenylacetyl)pyrrolidine (IC50: 3600 nM); 4-phenylbutanoyl-2(S)-benzylpyrrolidine (IC50: 23 nM); 4-phenylbutanoyl-2(S)-isobutanoylpyrrolidine (IC50: 620 nM); 4-phenylbutanoyl-L-prolyl-2(S)-(cyclopentanecarbonyl)-pyrrolidine (IC%0: 1010 nM); 4-phenylbutanoyl-L-prolyl-2(S)-(hydroxyacetyl)pyrrolidine (IC50: 0.2 nM); 4-phenylbutanoyl-L-prolyl-2(S)-acetylpyrrolidine (IC50: 170 nM); 4-phenylbutanoyl-L-prolyl-2(S)-benzoylpyrrolidine (IC50: 210 nM); benzyloxycarbonyl-L-Pro-L-prolinal (IC50: 0.4 nM); JTP-4819 (IC50: 0.2 nM); SUAM-1221 (IC50: 2 nM)
IC50: 0.0000002 mM for JTP-4819 (IC50: 0.2 nM); 0.0000002 mM for 4-phenylbutanoyl-L-prolyl-2(S)-(hydroxyacetyl)pyrrolidine (IC50: 0.2 nM); 0.0000004 mM for benzyloxycarbonyl-L-Pro-L-prolinal (IC50: 0.4 nM); 0.000002 mM for SUAM-1221 (IC50: 2 nM); 0.000023 mM for 4-phenylbutanoyl-2(S)-benzylpyrrolidine (IC50: 23 nM); 0.00003 mM for 4-phenylbutanoyl-2(S)-(cyclopentanecarbonyl)pyrrolidine (IC50: 30 nM); 0.00017 mM for 4-phenylbutanoyl-L-prolyl-2(S)-acetylpyrrolidine (IC50: 170 nM); 0.00021 mM for 4-phenylbutanoyl-L-prolyl-2(S)-benzoylpyrrolidine (IC50: 210 nM); 0.00026 mM for 4-phenylbutanoyl-2(S)-(2-oxocyclopentanecarbonyl)-pyrrolidine (IC50: 260 nM); 0.00062 mM for 4-phenylbutanoyl-2(S)-isobutanoylpyrrolidine (IC50: 620 nM); 0.0011 mM for 4-phenylbutanoyl-2(S)-(cyclohexanecarbonyl)pyrrolidine (IC50: 1100 nM); 0.0036 mM for 4-phenylbutanoyl-2(S)-(phenylacetyl)pyrrolidine (IC50: 3600 nM); 0.024 mM for 4-phenylbutanoyl-2(S)-(3-phenylpropionyl)pyrrolidine (IC50: 0.024 mM)

Wallen, E.A.; Christiaans, J.A.; Saarinen, T.J.; Jarho, E.M.; Forsberg, M.M.; Venalainen, J.I.; Mannisto, P.T.; Gynther, J. Conformationally rigid N-acyl-5-alkyl-L-prolyl-pyrrolidines as prolyl oligopeptidase inhibitors (2003), Bioorg. Med. Chem., 11, 3611-3619.
Organisms: Sus scrofa
Substrates and products: succinyl-Gly-Pro-4-methylcoumaryl-7-amide + H2O -> succinyl-Gly-Pro + 7-amino-4-methylcoumarin
Inhibitors (-): 3-(2(S)-benzoyl-pyrrolidine-1-carbonyl)-benzoyl-5(R)-tert-butyl-L-Pro-pyrrolidine (IC50: 460 nM); 3-(2(S)-benzoyl-pyrrolidine-1-carbonyl)-benzoyl-L-Pro-pyrrolidine (IC50: 18 nM); 4-phenylbutanoyl-5(R)-methyl-L-Pro-2(S)-(hydroxyacetyl)pyrrolidine (IC50: 0.15 nM); 4-phenylbutanoyl-5(R)-methyl-L-Pro-pyrrolidine (IC50: 0.71 nM); 4-phenylbutanoyl-5(R)-tert-butyl-L-Pro-2(S)-(hydroxyacetyl)-pyrrolidine (IC50: 0.26 nM); 4-phenylbutanoyl-5(R)-tert-butyl-L-Pro-pyrrolidine (IC50: 1.2 nM); 4-phenylbutanoyl-5(S)-methyl-L-Pro-pyrrolidine (IC50: 1.4 nM); 4-phenylbutanoyl-L-Pro-2(S)-(hydroxyacetyl)-pyrrolidine (IC50: 0.24 nM); 4-phenylbutanoyl-L-Pro-pyrrolidine (IC50: 2.2 nM); acetyl-5(R)-tert-butyl-L-Pro-pyrrolidine (IC50: 7100 nM); benzylcarbamoyl-5(R)-tert-butyl-L-prolyl-pyrrolidine (IC50: 2.0 nM); Boc-5(R)-tert-butyl-L-Pro-pyrrolidine (IC50: 2.2 nM); Boc-5(S)-tert-butyl-L-Pro-pyrrolidine (IC50: 9.2 nM); Boc-L-Pro-pyrrolidine (IC50: 29 nM)
Ki: 0.000000015 mM for 4-phenylbutanoyl-5(R)-tert-butyl-L-Pro-2(S)-(hydroxyacetyl)-pyrrolidine (pH 7.0, 30°C); 0.000000018 mM for 4-phenylbutanoyl-L-Pro-2(S)-(hydroxyacetyl)-pyrrolidine (pH 7.0, 30°C); 0.000000026 mM for 4-phenylbutanoyl-5(R)-methyl-L-Pro-2(S)-(hydroxyacetyl)pyrrolidine (pH 7.0, 30°C)
IC50: 0.00000015 mM for 4-phenylbutanoyl-5(R)-methyl-L-Pro-2(S)-(hydroxyacetyl)pyrrolidine (IC50: 0.15 nM); 0.00000024 mM for 4-phenylbutanoyl-L-Pro-2(S)-(hydroxyacetyl)-pyrrolidine (IC50: 0.24 nM); 0.00000026 mM for 4-phenylbutanoyl-5(R)-tert-butyl-L-Pro-2(S)-(hydroxyacetyl)-pyrrolidine (IC50: 0.26 nM); 0.00000071 mM for 4-phenylbutanoyl-5(R)-methyl-L-Pro-pyrrolidine (IC50: 0.71 nM); 0.0000012 mM for 4-phenylbutanoyl-5(R)-tert-butyl-L-Pro-pyrrolidine (IC50: 1.2 nM); 0.0000014 mM for 4-phenylbutanoyl-5(S)-methyl-L-Pro-pyrrolidine (IC50: 1.4 nM); 0.000002 mM for benzylcarbamoyl-5(R)-tert-butyl-L-prolyl-pyrrolidine (IC50: 2.0 nM); 0.0000022 mM for Boc-5(R)-tert-butyl-L-Pro-pyrrolidine (IC50: 2.2 nM); 0.0000022 mM for 4-phenylbutanoyl-L-Pro-pyrrolidine (IC50: 2.2 nM); 0.0000092 mM for Boc-5(S)-tert-butyl-L-Pro-pyrrolidine (IC50: 9.2 nM); 0.000018 mM for 3-(2(S)-benzoyl-pyrrolidine-1-carbonyl)-benzoyl-L-Pro-pyrrolidine (IC50: 18 nM); 0.000029 mM for Boc-L-Pro-pyrrolidine (IC50: 29 nM); 0.00046 mM for 3-(2(S)-benzoyl-pyrrolidine-1-carbonyl)-benzoyl-5(R)-tert-butyl-L-Pro-pyrrolidine (IC50: 460 nM); 0.0071 mM for acetyl-5(R)-tert-butyl-L-Pro-pyrrolidine (IC50: 7100 nM)
Source tissue: brain
Names used: POP

Fan, W.; Tezuka, Y.; Kadota, S. Prolyl endopeptidase inhibitory activity of fourteen Kampo formulas and inhibitory constituents of Tokaku-joki-to (2000), Chem. Pharm. Bull., 48, 1055-1061.
Organisms: Elizabethkingia meningoseptica
Natural substrates and products: the enzyme plays a role in the metabolism of proline-containing neuropeptides which have been suggested to be involved in learning and memory processes
Inhibitors (-): (-)-epicatechin (IC50: 0.0281 mM, noncompetitive inhibition); (-)-epicatechin 3-O-gallate (0.000052 mM, noncompetitive inhibition); 1,2,6-tri-O-galloylglucose (IC50: 0.00044 mM, noncompetitive inhibition); 3,5,4'-trihydroxystilbene 4'-O-beta-D-(2-O-galloyl)glucopyranoside (IC50: 0.003 mM, noncompetitive inhibition); 3,5,4'-trihydroxystilbene 4'-O-beta-D-(6-O-galloyl)glucopyranoside (IC50: 0.0149 mM, noncompetitive inhibition); 3,5,4'-trihydroxystilbene 4'-O-beta-D-glucopyranoside (IC50: 0.0229 mM, noncompetitive inhibition); 4-(4-hydroxyphenyl)-2-butanone 4'-O-beta-D-(2,6-di-O-galloyl)glucopyranoside (IC50: 0.0105 mM, noncompetitive inhibition); 4-(4-hydroxyphenyl)-2-butanone 4'-O-beta-D-(2-O-galloyl-6-O-cinnamoyl)glucopyranoside (IC50: 690 nM, noncompetitive inhibition); 4-(4-hydroxyphenyl)-2-butanone 4'-O-beta-D-(6-O-galloyl-2-O-cinnamoyl)glucopyranoside (IC50: 0.082 mM, noncompetitive inhibition); cis-3,5,4'-trihydroxystilbene 4'-O-beta-D-(6-O-galloyl)glucopyranoside (IC50: 0.0028 mM, noncompetitive inhibition); gallic acid 4-O-beta-D-(6-O-galloyl)glucopyranoside (IC50: 0.00939 mM, noncompetitive inhibition); licuroside (IC50: 0.0265 mM, noncompetitive inhibition)
IC50: 0.00044 mM for 1,2,6-tri-O-galloylglucose (IC50: 0.00044 mM, noncompetitive inhibition); 0.00069 mM for 4-(4-hydroxyphenyl)-2-butanone 4'-O-beta-D-(2-O-galloyl-6-O-cinnamoyl)glucopyranoside (IC50: 690 nM, noncompetitive inhibition); 0.0028 mM for cis-3,5,4'-trihydroxystilbene 4'-O-beta-D-(6-O-galloyl)glucopyranoside (IC50: 0.0028 mM, noncompetitive inhibition); 0.003 mM for 3,5,4'-trihydroxystilbene 4'-O-beta-D-(2-O-galloyl)glucopyranoside (IC50: 0.003 mM, noncompetitive inhibition); 0.00939 mM for gallic acid 4-O-beta-D-(6-O-galloyl)glucopyranoside (IC50: 0.00939 mM, noncompetitive inhibition); 0.0105 mM for 4-(4-hydroxyphenyl)-2-butanone 4'-O-beta-D-(2,6-di-O-galloyl)glucopyranoside (IC50: 0.0105 mM, noncompetitive inhibition); 0.0149 mM for 3,5,4'-trihydroxystilbene 4'-O-beta-D-(6-O-galloyl)glucopyranoside (IC50: 0.0149 mM, noncompetitive inhibition); 0.0229 mM for 3,5,4'-trihydroxystilbene 4'-O-beta-D-glucopyranoside (IC50: 0.0229 mM, noncompetitive inhibition); 0.0265 mM for licuroside (IC50: 0.0265 mM, noncompetitive inhibition); 0.0281 mM for (-)-epicatechin (IC50: 0.0281 mM, noncompetitive inhibition); 0.082 mM for 4-(4-hydroxyphenyl)-2-butanone 4'-O-beta-D-(6-O-galloyl-2-O-cinnamoyl)glucopyranoside (IC50: 0.082 mM, noncompetitive inhibition)
Names used: PEP